Excessive iron accumulation leading to neurological disorders
Homo sapiens pathway, WikiPathways WP5719
Classified as: neurological disorder pathway

Molecular Adverse Outcome Pathway for AOP 501, "Excessive iron accumulation leading to neurological disorders". Key Event nodes and the relationships between them are from AOP-Wiki RDF 97191db (2026-08-01); the green pathway nodes are the molecular pathways mapped to each Key Event and approved in the molAOP Builder (snapshot 2026-08-13).

Steps of the pathway (the order is not curated; it follows the arrows of the diagram):
1. KE2149: Increased intracelluar Iron accumulation -> KE1392: Increase, Oxidative Stress
2. KE1392: Increase, Oxidative Stress is linked to [Oxidative damage response]
3. KE1392: Increase, Oxidative Stress is linked to [Oxidative stress response]
4. KE1392: Increase, Oxidative Stress is linked to [Molecular pathway for oxidative stress]
5. KE1392: Increase, Oxidative Stress -> KE386: Decrease of neuronal network function
6. KE386: Decrease of neuronal network function is linked to [Disruption of postsynaptic signaling by CNV]
7. KE386: Decrease of neuronal network function -> KE2150: Neurological disorder

Linked pathways: Oxidative damage response; Molecular pathway for oxidative stress; Disruption of postsynaptic signaling by CNV; Oxidative stress response
Notes on components:
- [Oxidative damage response]: molAOP Builder mapping: high confidence, responsive connection; assessment relationship=responsive, basis=known, specificity=includes, coverage=minor; approved 2026-07-29T16:47:55.081287
- [Molecular pathway for oxidative stress]: molAOP Builder mapping: high confidence, other connection; assessment relationship=None, basis=None, specificity=None, coverage=None; approved 2026-03-03T08:48:52.213466
- [Disruption of postsynaptic signaling by CNV]: molAOP Builder mapping: medium confidence, other connection; assessment relationship=bidirectional, basis=likely, specificity=includes, coverage=minor; approved 2026-08-10T11:57:54.039192
- [Oxidative stress response]: molAOP Builder mapping: high confidence, responsive connection; assessment relationship=None, basis=None, specificity=None, coverage=None; approved 2026-03-03T11:59:04.831564
References:
- Martens M et al. (2022) Providing Adverse Outcome Pathways from the AOP-Wiki in a Semantic Web Format to Increase Usability and Accessibility of the Content Appl In Vitro Toxicol. PMID 35388368
- Martens M et al. (2018) Introducing WikiPathways as a Data-Source to Support Adverse Outcome Pathways for Regulatory Risk Assessment of Chemicals and Nanomaterials Front Genet. PMID 30622555